iCN718: Aminophosphonate metabolism
Organism: Acinetobacter baumannii AYE
3 reactions and 5 genes.

- 2-Aminoethylphosphonate + Pyruvate ⇌ Phosphonoacetaldehyde + L-Alanine in the cytosol. 2 aminoethylphosphonate pyruvate transaminase (EC 2.6.1.37), encoded by ABAYE_RS11715.
- Phosphonoacetaldehyde + H2O ⇌ Acetaldehyde + Phosphate in the cytosol. Phosphonoacetaldehyde hydrolase (EC 3.11.1.1), encoded by ABAYE_RS11710.
- 2-Aminoethylphosphonate + N-acylsphingosine ⇌ CMP C9H12N3O8P + Ceramide 1-phosphate(2-) in the cytosol. CERMT, encoded by ABAYE_RS05955 or ABAYE_RS16215 or ABAYE_RS18625.